EC 7.1.1.9: cytochrome-c oxidase (BRENDA) (part 4 of 16)

Substrates and products (continued):
- ferrocytochrome c + O2 + H+ <=> ferricytochrome c + H2O; further papers [Wilson 1980, Höchli 1978, King 1976, Mason 1973, Heinz 1994, Tamegai 1994, Geier 1995, Schagger 1995, Lee 1995, Speijer 1996, Zhen 1998, Holm 1996, Qian 1997, Alleyne 1999, Zhen 1999, Jasaitis 2001, Strom 2004, Cvetkov 2007]
- ferrocytochrome c + O2 + H+ <=> ferricytochrome c + H2O (Candida krusei cytochrome c); Thermus thermophilus [Fee 1986, Hon-nami 1984]
- ferrocytochrome c + O2 + H+ <=> ferricytochrome c + H2O (Saccharomyces cerevisiae cytochrome c); Thermus thermophilus [Fee 1986]
- ferrocytochrome c + O2 + H+ <=> ferricytochrome c + H2O (Thermus thermophilus cytochrome c); Thermus thermophilus [Hon-nami 1984]
- ferrocytochrome c + O2 + H+ <=> ferricytochrome c + H2O (horse cytochrome c); Thermus thermophilus [Hon-nami 1984]
- ferrocytochrome c + O2 -> ferricytochrome c + H2O; Paracoccus denitrificans, Starkeya novella, Nitrobacter winogradskyi, Leptolyngbya foveolarum, Carcharhinus limbatus, Carcharhinus obscurus, Carcharhinus acronotus, Ovis aries, Cereibacter sphaeroides, Bos taurus, Mus musculus, Rattus norvegicus, Methylobacillus flagellatus KT, Paracoccus versutus [Chan 1990, Ludwig 1987, Häfele 1989, Wilson 1980, Holm 1996, Alleyne 1999, Tomson 2003, Kornblatt 2003, Vijayasarathy 2003, Strom 2004, Song 2003]
- ferrocytochrome c + O2 -> ferricytochrome c + H2O (Candida krusei ferrocytochrome c); Nitrosomonas europaea, Nitrobacter winogradskyi, Erythrobacter longus, Pseudomonas sp., Pseudomonas sp. AM1, Thermus thermophilus, Bacillus sp. PS3 [Yamazaki 1988, Fukumori 1987, Fukumori 1985, Hon-nami 1984, Sone 1982, Yamanaka 1981]
- ferrocytochrome c + O2 -> ferricytochrome c + H2O (Crithidia fasciculata cytochrome c); Crithidia fasciculata [Speijer 1996]
- ferrocytochrome c + O2 -> ferricytochrome c + H2O (Magnetospirillum magnetotacticum cytochrome c550); Magnetospirillum magnetotacticum [Tamegai 1994]
- ferrocytochrome c + O2 -> ferricytochrome c + H2O (Nitrobacter agilis ferrocytochrome c552); Nitrobacter winogradskyi [Yamanaka 1981]
- ferrocytochrome c + O2 -> ferricytochrome c + H2O (Nitrosomonas europaea cytochrome c); Nitrosomonas europaea, Nitrobacter winogradskyi [Yamazaki 1988]
- ferrocytochrome c + O2 -> ferricytochrome c + H2O (Saccharomyces cerevisiae cytochrome c); Geobacillus stearothermophilus, Cytobacillus firmus, Bacillus sp. PS3, Starkeya novella, Helicobacter pylori [De Vrij 1989, Kitada 1984, Sone 1982, Yamanaka 1980, Tsukita 1999]
- ferrocytochrome c + O2 -> ferricytochrome c + H2O (Saccharomyces oviformis cytochrome c); Nitrobacter winogradskyi [Yamanaka 1981]
- ferrocytochrome c + O2 -> ferricytochrome c + H2O (additional electron donor: rusticyanin, i.e. a copper protein from Thiobacillus ferrooxidans); Acidithiobacillus ferrooxidans [Kai 1989]
- ferrocytochrome c + O2 -> ferricytochrome c + H2O (artificial electron donor: 2,6-dichlorophenolindophenol); Bacillus sp. PS3 [Sone 1982]
- ferrocytochrome c + O2 -> ferricytochrome c + H2O (artificial electron donor: ascorbate/N,N,N',N'-tetramethyl-p-phenylenediamine); Bacteria, Bacillus subtilis, Thermus thermophilus, Bacillus sp. PS3, Thermus thermophilus HB8 / ATCC 27634 / DSM 579, Geobacillus stearothermophilus, Micrococcus luteus, Cereibacter sphaeroides, Bacillus subtilis W23, Bos taurus, Helicobacter pylori, Pseudomonas stutzeri [Ludwig 1987, De Vrij 1989, Fee 1986, Artzabatov 1987, De Vrij 1986, Azzi 1986, De Vrij 1983, Merle 1982, Henning 1995, Tsukita 1999, Urbani 2001]
- ferrocytochrome c + O2 -> ferricytochrome c + H2O (artificial electron donor: ascorbate/diaminodurene); Micrococcus luteus [Artzabatov 1987]
- ferrocytochrome c + O2 -> ferricytochrome c + H2O (artificial electron donor: ascorbate/hexaamine ruthenium); Bacillus subtilis [De Vrij 1986]
- ferrocytochrome c + O2 -> ferricytochrome c + H2O (artificial electron donor: phenazine methosulfate); Geobacillus stearothermophilus, Trichormus variabilis, Micrococcus luteus, Bacillus sp. PS3 [De Vrij 1989, Häfele 1988, Artzabatov 1987, Hamamoto 1986, Sone 1982]
- ferrocytochrome c + O2 -> ferricytochrome c + H2O (cow cytochrome c); Nitrobacter winogradskyi, Starkeya novella [Yamanaka 1981, Yamanaka 1980]
- ferrocytochrome c + O2 -> ferricytochrome c + H2O (cytochrome c550 and cytochrome c549); Erythrobacter longus [Fukumori 1987]
- ferrocytochrome c + O2 -> ferricytochrome c + H2O (ferrocytochrome c550); Nitrobacter winogradskyi [Yamanaka 1988]
- ferrocytochrome c + O2 -> ferricytochrome c + H2O (ferrocytochrome c552); Acidithiobacillus ferrooxidans [Kai 1989]
- ferrocytochrome c + O2 -> ferricytochrome c + H2O (horse ferrocytochrome c); Nitrobacter winogradskyi, Geobacillus stearothermophilus, Thermus thermophilus, Paracoccus denitrificans, Nitrosomonas europaea, Erythrobacter longus, Bacillus subtilis, Pseudomonas sp., Pseudomonas sp. AM1, Cytobacillus firmus, Starkeya novella, Magnetospirillum magnetotacticum, Saccharomyces cerevisiae, Helicobacter pylori [Yamanaka 1988, De Vrij 1989, Fee 1986, Muller 1988, Yamazaki 1988, Fukumori 1987, De Vrij 1986, Fukumori 1985, Kitada 1984, Yamanaka 1981, Yamanaka 1980, Tamegai 1994, Geier 1995, Tsukita 1999]
- ferrocytochrome c + O2 -> ferricytochrome c + H2O (no proton translocation); Cereibacter sphaeroides [Azzi 1986, Gennis 1982]
- ferrocytochrome c + O2 -> ferricytochrome c + H2O (overview additional activities i.e. catalase activity, peroxidase activity, superoxide dismutase activity, carbomonoxygenase activity); eukaryota [Naqui 1986]
- ferrocytochrome c + O2 -> ferricytochrome c + H2O (product: flavin semiquinone electron donors lumiflavin, riboflavin or FMN can be used, kinetic analysis); Homo sapiens, Arabidopsis thaliana, Equus caballus [Rodriguez-Roldan 2006]
- ferrocytochrome c + O2 -> ferricytochrome c + H2O (proton translocation across eukaryotic mitochondrial and prokyryotic cytoplasmic membrane, overview proposed mechanims); Bacteria, eukaryota [Chan 1990, Malmström 1990b]
- ferrocytochrome c + O2 -> ferricytochrome c + H2O (reaction intermediates); Bos taurus [Han 1990]
- ferrocytochrome c + O2 -> ferricytochrome c + H2O (tuna cytochrome c); Nitrobacter winogradskyi, Starkeya novella [Yamanaka 1981, Yamanaka 1980]
- ferrocytochrome c-550 + O2 -> ferricytochrome c-550 + H2O; Pseudomonas aeruginosa [Fujiwara 1992]
- ferrocytochrome c549 + O2 + H+ <=> ferricytochrome c549 + H2O; Erythrobacter longus [Fukumori 1987]
- ferrocytochrome c550 + O2 + H+ <=> ferricytochrome c550 + H2O; Nitrobacter winogradskyi, Erythrobacter longus, Magnetospirillum magnetotacticum [Yamanaka 1988, Fukumori 1987, Tamegai 1994]
- ferrocytochrome c551 + O2 + H+ <=> ferricytochrome c551 + H2O; Bacteria, Bacillus sp. PS3 [Ludwig 1987]
- ferrocytochrome c552 + O2 + H+ <=> ferricytochrome c552 + H2O; Bacteria, Thermus thermophilus, Bacillus sp. PS3, Thermus thermophilus HB8 / ATCC 27634 / DSM 579, Acidithiobacillus ferrooxidans, Nitrosomonas europaea [Ludwig 1987, Kai 1989, Numata 1989, Fee 1986, Hon-nami 1980]
- ferrocytochrome c553 + O2 + H+ <=> ferricytochrome c553 + H2O; Helicobacter pylori [Tsukita 1999]
- melatonin + H2O2 -> ?; Bos taurus [Vygodina 2007]
- N,N,N',N'-tetramethyl-4-phenylendiamine + O2 + H+ -> ?; Thermus thermophilus, Micrococcus luteus, Bacillus subtilis, Pseudomonas stutzeri [Ludwig 1980, Artzabatov 1987, Fee 1980, Henning 1995, Urbani 2001]
- N,N,N',N'-tetramethyl-p-phenylenediamine + O2 -> ?; Methylobacillus flagellatus KT [Strom 2004]
- o-dianisidine + H2O2 -> ?; Bos taurus, Cereibacter sphaeroides, Homo sapiens [Vygodina 2007, Napoli 2007]
- O2 + 4 cyt c(Fe2+) + 8 H+/in -> 2 H2O + 4 cyt c(Fe3+) + 4 H+/out; Thermus thermophilus, Thermus thermophilus DSM 579 [Koutsoupakis 2019]
- oxidized horse heart cytochrome c + H2O -> reduced horse heart cytochrome c + O2 + H+; Paracoccus denitrificans [Ji 2010]
- p-phenylenediamine + H2O2 -> ?; Bos taurus [Vygodina 2007]
- peroxynitrite -> NO + O22- (enzyme must be fully reduced, proposed reaction); Bos taurus [Sharpe 1998]
- phenazine methosulfate + O2 + H+ -> ?; Micrococcus luteus [Artzabatov 1987]
- reduced ascorbate-N,N,N',N'-tetramethyl-1,4-phenylenediamine + O2 + H+ <=> oxidized ascorbate-N,N,N',N'-tetramethyl-1,4-phenylenediamine + H2O; Thermus thermophilus, Bacillus sp. PS3 [Fee 1986]
- reduced ascorbate-N,N,N',N'-tetramethyl-4-phenylenediamine + O2 + H+ <=> oxidized ascorbate-N,N,N',N'-tetramethyl-4-phenylenediamine + H2O; Bacillus subtilis [Henning 1995]
- reduced ascorbate-N,N,N',N'-tetramethyl-4-phenylenediamine dihydrochloride + O2 + H+ -> oxidized ascorbate-N,N,N',N'-tetramethyl-4-phenylenediamine dihydrochloride + H2O; Pseudomonas stutzeri, Pseudomonas stutzeri ATCC 14405 [Xie 2014]
- reduced Aspergillus oryzae cytochrome c + O2 -> oxidized Aspergillus oryzae cytochrome c + H2O (relative activity 2.2%); Pseudomonas aeruginosa [Yamanaka 1964]
- reduced Bacillus subtilis cytochrome c + O2 -> oxidized Bacillus subtilis cytochrome c + H2O (relative activity 27%); Pseudomonas aeruginosa [Yamanaka 1964]
- reduced Bos taurus cytochrome c + O2 + H+ -> oxidized Bos taurus cytochrome c + H2O; Bos taurus [Samavati 2008]
- reduced Bos taurus cytochrome c + O2 -> oxidized Bos taurus cytochrome c + H2O; Mus musculus, Mus musculus C57BL/6 [Samavati 2008]
- reduced Bos taurus cytochrome c + O2 -> oxidized Bos taurus cytochrome c + H2O (relative activity 0.53%); Pseudomonas aeruginosa [Yamanaka 1964]
- reduced Bufo vulgaris cytochrome c + O2 -> oxidized Bufo vulgaris cytochrome c + H2O (relative activity 0.73%); Pseudomonas aeruginosa [Yamanaka 1964]
- reduced Candida krusei cytochrome c + O2 -> oxidized Candida krusei cytochrome c + H2O (relative activity 5.0%); Pseudomonas aeruginosa [Yamanaka 1964]
- reduced Columba livia cytochrome c + O2 -> oxidized Columba livia cytochrome c + H2O (relative activity 0.44%); Pseudomonas aeruginosa [Yamanaka 1964]
- reduced cytochrome aa3 + O2 + H+ -> oxidized cytochrome aa3 + H2O (formation of a tryptophan-radical intermediate (tryptophan neutral radical of the strictly conserved Trp-272). The formation of the Trp-272 constitutes the major rate-determining step of the catalytic cycle); Paracoccus denitrificans [Wiertz 2007]
- reduced cytochrome c + O2 + H+ -> oxidized cytochrome c + H2O; Rattus norvegicus, Leishmania donovani, Mus musculus, Homo sapiens, Bos taurus, Cereibacter sphaeroides [Streck 2007, Luque-Ortega 2007, Parihar 2008, Li 2007, Norman 2007, Helling 2008, Jung 2007, Racay 2008, Cvetkov 2007]
- reduced cytochrome c + O2 + H+ -> oxidized cytochrome c + H2O (oxidation of cytochrome c by cytochrome oxidase stimulates caspase activation); Bos taurus [Borutaite 2007]
- reduced cytochrome c551 + O2 + H+ -> oxidized cytochrome c551 + H2O; Geobacillus thermodenitrificans, Geobacillus thermodenitrificans K1041 [Kabashima 2010]
- reduced Homo sapiens cytochrome c + O2 -> oxidized Homo sapiens cytochrome c + H2O (relative activity 0.44%); Pseudomonas aeruginosa [Yamanaka 1964]
- reduced horse cytochrome c + O2 + H+ -> oxidized horse cytochrome c + H2O; Homo sapiens, Acidithiobacillus ferrooxidans [Napoli 2007, Sugio 2008]
- reduced horse heart cytochrome c + O2 + H+ -> oxidized horse heart cytochrome c + H2O; Mus musculus, Rattus norvegicus [Hayzoun 2007, Ammari 2008]
- reduced Kloeckera sp. cytochrome c + O2 -> oxidized Kloeckera sp. cytochrome c + H2O (relative activity 5.4%); Pseudomonas aeruginosa [Yamanaka 1964]
- reduced Loligo pealeii cytochrome c + O2 -> oxidized Loligo pealeii cytochrome c + H2O (relative activity 1.2%); Pseudomonas aeruginosa [Yamanaka 1964]
- reduced Musca domestica cytochrome c + O2 -> oxidized Musca domestica cytochrome c + H2O (relative activity 2.6%); Pseudomonas aeruginosa [Yamanaka 1964]
- reduced N,N,N',N'-tetramethyl-4-phenylenediamine + O2 + H2 -> oxidized N,N,N',N'-tetramethyl-4-phenylenediamine + H2O; Streptomyces lividans, Streptomyces lividans 1326 [Blundell 2013]
- reduced oyster cytochrome c + O2 -> oxidized oyster cytochrome c + H2O (relative activity 0.54%); Pseudomonas aeruginosa [Yamanaka 1964]
- reduced Physarum polycephalum cytochrome c + O2 -> oxidized Physarum polycephalum cytochrome c + H2O (relative activity 0.9%); Pseudomonas aeruginosa [Yamanaka 1964]
- reduced Porphyra tenera cytochrome c + O2 -> oxidized Porphyra tenera cytochrome c + H2O (relative activity 15%); Pseudomonas aeruginosa [Yamanaka 1964]
- reduced prawn cytochrome c + O2 -> oxidized prawn cytochrome c + H2O (relative activity 0.95%); Pseudomonas aeruginosa [Yamanaka 1964]
- reduced Pseudomonas aeruginosa cytochrome c + O2 -> oxidized Pseudomonas aeruginosa cytochrome c + H2O (relativ activity 100%); Pseudomonas aeruginosa [Yamanaka 1964]
- reduced Pseudomonas saccharophila cytochrome c + O2 -> oxidized Pseudomonas saccharophila cytochrome c + H2O (relative activity 82%); Pseudomonas aeruginosa [Yamanaka 1964]
- reduced Rhodospirillum rubrum cytochrome c + O2 -> oxidized Rhodospirillum rubrum cytochrome c + H2O (relative activity 1.7%); Pseudomonas aeruginosa [Yamanaka 1964]
- reduced Saccharomyces cerevisiae cytochrome c + O2 -> oxidized Saccharomyces cerevisiae cytochrome c + H2O (relative activity 4.9%); Pseudomonas aeruginosa [Yamanaka 1964]
- reduced salmon cytochrome c + O2 -> oxidized salmon cytochrome c + H2O (relative activity 7.1%); Pseudomonas aeruginosa [Yamanaka 1964]
- reduced Scombridae gen. sp. cytochrome c + O2 -> oxidized Scombridae gen. sp. cytochrome c + H2O (relative activity 8.7%); Pseudomonas aeruginosa [Yamanaka 1964]
- reduced shark cytochrome c + O2 -> oxidized shark cytochrome c + H2O (relative activity 1.5%); Pseudomonas aeruginosa [Yamanaka 1964]
- reduced Styela plicata cytochrome c + O2 -> oxidized Styela plicata cytochrome c + H2O (relative activity 2.2%); Pseudomonas aeruginosa [Yamanaka 1964]
- reduced Triticum aestivum cytochrome c + O2 -> oxidized Triticum aestivum cytochrome c + H2O (relative activity 1.5%); Pseudomonas aeruginosa [Yamanaka 1964]
- tetramethyl-phenylenediamine + O2 + H+ -> ? + H2O; Rattus norvegicus [Jekabsone 2007]
- tetramethylbenzidine + H2O2 -> ?; Bos taurus [Vygodina 2007]

References:
[Chan 1990] Chan, S.I.; Li, P.M. Cytochrome c oxidase: understanding natures design of a proton pump (1990), Biochemistry, 29, 1-12.
[Ludwig 1987] Ludwig, B. Cytochrome c oxidase in prokaryotes (1987), FEMS Microbiol. Rev., 46, 41-56.
[Naqui 1986] Naqui, A.; Chance, B. Reactive oxygen intermediates in biochemistry (1986), Annu. Rev. Biochem., 55, 137-166.
[Ludwig 1980] Ludwig, B. Heme aa3-type cytochrome c oxidases from bacteria (1980), Biochim. Biophys. Acta, 594, 177-189.
[Han 1990] Han, S.; Ching, Y.C.; Rousseau, D.L. Primary intermediate in the reaction of oxygen with fully reduced cytochrome c oxidase (1990), Proc. Natl. Acad. Sci. USA, 87, 2491-2495.
[Häfele 1989] Häfele, U.; Scherer, S.; Böger, P. Cytochrome c oxidase of the cyanobacterium Phormidium foveolarum (1989), Z. Naturforsch. C, 44, 378-383.
[Kai 1989] Kai, M.; Yano, T.; Fukumori, Y.; Yamanaka, T. Cytochrome oxidase of an acidophilic iron-oxidizing bacterium, Thiobacillus ferrooxidans, functions at pH 3.5 (1989), Biochem. Biophys. Res. Commun., 160, 839-843.
[Yamanaka 1988] Yamanaka, T.; Fukumori, Y. The nitrite oxidizing system of Nitrobacter winogradskyi (1988), FEMS Microbiol. Rev., 54, 259-270.
[Numata 1989] Numata, M.; Yamazaki, T.; Fukumori, Y.; Yamanaka, T. Some properties of Nitrosomonas europaea cytochrome c oxidase (aa3-type) which lacks CuA (1989), J. Biochem., 105, 245-248.
[De Vrij 1989] De Vrij, W.; Heyne, R.I.; Konings, W.N. Characterization and application of a thermostable primary transport system: cytochrome c oxidase from Bacillus stearothermophilus (1989), Eur. J. Biochem., 178, 763-770.
[Häfele 1988] Häfele, U.; Scherer, S.; Böger, P. Cytochrome aa3 from heterocysts of the cyanobacterium Anabaena variabilis: isolation and spectral characterization (1988), Biochim. Biophys. Acta, 934, 186-190.
[Fee 1986] Fee, J.A.; Kuila, D.; Mather, M.W.; Yoshida, T. Respiratory proteins from extremely thermophilic, aerobic bacteria (1986), Biochim. Biophys. Acta, 853, 153-185.
[Muller 1988] Muller, M.; Schläpfer, B.; Azzi, A. Preparation of a one-subunit cytochrome oxidase from Paracoccus denitrificans: spectral analysis and enzymatic activity (1988), Biochemistry, 27, 7546-7551.
[Yamazaki 1988] Yamazaki, T.; Fukumori, Y.; Yamanaka, T. Catalytic properties of cytochrome c oxidase purified from Nitrosomonas europaea (1988), J. Biochem., 103, 499-503.
[Fukumori 1987] Fukumori, Y.; Watanabe, K.; Yamanaka, T. Cytochrome aa3 from the aerobic photoheterotroph Erythrobacter longus: purification, and enzymatic and molecular features (1987), J. Biochem., 102, 777-784.
[Artzabatov 1987] Artzabatov, V.; Muller, M.; Azzi, A. Isolation and partial characterization of the cytochrome c oxidase of Micrococcus luteus (lysodeikticus) (1987), Arch. Biochem. Biophys., 257, 476-480.
[De Vrij 1986] De Vrij, W.; Poolman, B.; Konings, W.N.; Azzi, A. Purification, enzymatic properties, and reconstitution of cytochrome-c oxidase from Bacillus subtilis (1986), Methods Enzymol., 126, 159-173.
[Hamamoto 1986] Hamamoto, T.; Montal, M. Functional reconstitution of bacterial cytochrome oxidases in planar lipid bilayers (1986), Methods Enzymol., 126, 123-138.
[Azzi 1986] Azzi, A.; Gennis, R.B. Purification of the aa3-type cytochrome-c oxidase from Rhodopseudomonas sphaeroides (1986), Methods Enzymol., 126, 138-145.
[Fukumori 1985] Fukumori, Y.; Nakayama, K.; Yamanaka, T. Cytochrome c oxidase of Pseudomonas AM 1: purification, and molecular and enzymatic properties (1985), J. Biochem., 98, 493-499.
[Kitada 1984] Kitada, M.; Krulwich, T.A. Purification and characterization of the cytochrome oxidase from alkalophilic Bacillus firmus RAB (1984), J. Bacteriol., 158, 963-966.
[Hon-nami 1984] Hon-nami, K.; Oshima, T. Purification and characterization of cytochrome c oxidase from Thermus thermophilus HB8 (1984), Biochemistry, 23, 454-460.
[De Vrij 1983] De Vrij, W.; Azzi, A.; Konings, W.N. Structural and functional properties of cytochrome c oxidase from Bacillus subtilis W23 (1983), Eur. J. Biochem., 131, 97-103.
[Sone 1982] Sone, N.; Yanagita, Y. A cytochrome aa3-type terminal oxidase of a thermophilic bacterium. Purification, properties and proton pumping (1982), Biochim. Biophys. Acta, 682, 216-226.
[Merle 1982] Merle, P.; Kadenbach, B. Kinetic and structural differences between cytochrome c oxidases from beef liver and heart (1982), Eur. J. Biochem., 125, 239-244.
[Gennis 1982] Gennis, R.B.; Casey, R.P.; Azzi, A.; Ludwig, B. Purification and characterization of the cytochrome c oxidase from Rhodopseudomonas sphaeroides (1982), Eur. J. Biochem., 125, 189-195.
[Yamanaka 1981] Yamanaka, T.; Kamita, Y.; Fukumori, Y. Molecular and enzymatic properties of cytochrome aa3-type terminal oxidase derived from Nitrobacter agilis (1981), J. Biochem., 89, 265-273.
[Yamanaka 1980] Yamanaka, T.; Fujii, K. Cytochrome a-type terminal oxidase derived from Thiobacillus novellus. Molecular and enzymatic properties (1980), Biochim. Biophys. Acta, 591, 53-62.
[Wilson 1980] Wilson, M.T.; Lalla-Maharajh, W.; Darley-Usmar, V.; Bonaventura, J.; Bonaventura, C.; Brunori, M. Structural and functional properties of cytochrome c oxidases isolated from sharks (1980), J. Biol. Chem., 255, 2722-2728.
[Fee 1980] Fee, J.A.; Choc, M.G.; Findling, K.L.; Lorence, R.; Yoshida, T. Properties of a copper-containing cytochrome c1aa3 complex: a terminal oxidase of the extreme thermophile Thermus thermophilus HB8 (1980), Proc. Natl. Acad. Sci. USA, 77, 147-151.
[Hon-nami 1980] Hon-nami, K.; Oshima, T. Cytochrome oxidase from an extreme thermophile. Thermus thermophilus HB8 (1980), Biochem. Biophys. Res. Commun., 92, 1023-1029.
[Höchli 1978] Höchli, L.; Hackenbrock, C.R. Cytochrome c oxidase from rat liver mitochondria: purification and characterization (1978), Biochemistry, 17, 3712-3719.
[King 1976] King, M.T.; Drews, G. Isolation and partial characterization of the cytochrome oxidase from Rhodopseudomonas palustris (1976), Eur. J. Biochem., 68, 5-12.
[Mason 1973] Mason, T.L.; Poyton, R.O.; Wharton, D.C.; Schatz, G. Cytochrome c oxidase from bakers yeast. I. Isolation and properties (1973), J. Biol. Chem., 248, 1346-1354.
[Malmström 1990b] Malmström, B.G. Cytochrome c oxidase as a redox-linked proton pump (1990), Chem. Rev., 90, 1247-1260.
[Heinz 1994] Heinz, G.; Dose, K.; Nawroth, T. Purification of a cytochrome aa3 terminal oxidase from protoplast membrane vesicles of Micrococcus luteus (1994), FEMS Microbiol. Lett., 124, 173-178.
[Henning 1995] Henning, W.; Vo, L.; Albanese, J.; Hill, B.C. High-yield purification of cytochrome aa3 and cytochrome caa3 oxidases from Bacillus subtilis plasma membranes (1995), Biochem. J., 309, 279-283.
[Tamegai 1994] Tamegai, H.; Fukumori, Y. Purification, and some molecular and enzymic features of a novel ccb-type cytochrome c oxidase from a microaerobic denitrifier, Magnetospirillum magnetotacticum (1994), FEBS Lett., 347, 22-26.
[Geier 1995] Geier, B.M.; Schagger, H.; Ortwein, C.; Link, T.A.; Hagen, W.R.; Brandt, U.; Von Jagow, G. Kinetic properties and ligand binding of the eleven-subunit cytochrome-c oxidase from Saccharomyces cerevisiae isolated with a novel large-scale purification method (1995), Eur. J. Biochem., 227, 296-302.
[Schagger 1995] Schagger, H.; Noack, H.; Halangk, W.; Brandt, U.; von Jagow, G. Cytochrome-c oxidase in developing rat heart. Enzymic properties and amino-terminal sequences suggest identity of the fetal heart and the adult liver isoform (1995), Eur. J. Biochem., 230, 235-241.
[Lee 1995] Lee, J.Y.; Lee, S.J. Enzymic properties of cytochrome oxidase from bovine heart and rat tissues (1995), J. Biochem. Mol. Biol., 28, 254-260.
[Speijer 1996] Speijer, D.; Muijsers, A.O.; Dekker, H.; de Haan, A.; Breek, C.K.; Albracht, S.P.; Benne, R. Purification and characterization of cytochrome c oxidase from the insect trypanosomatid Crithidia fasciculata (1996), Mol. Biochem. Parasitol., 79, 47-59.
[Zhen 1998] Zhen, Y.; Qian, J.; Follmann, K.; Hayward, T.; Nilsson, T.; Dahn, M.; Hilmi, Y.; Hamer, A.G.; Hosler, J.P.; Ferguson-Miller, S. Overexpression and purification of cytochrome c oxidase from Rhodobacter sphaeroides (1998), Protein Expr. Purif., 13, 326-336.
[Holm 1996] Holm, D.E.; Godette, G.; Bonaventura, C.; Bonaventura, J.; Boatright, M.D.; Pearce, L.L.; Peterson, J. A carbon monoxide irreducible form of cytochrome c oxidase and other unusual properties of the "monomeric" shark enzyme (1996), Comp. Biochem. Physiol. B, 114, 345-352.
[Qian 1997] Qian, J.; Shi, W.; Pressler, M.; Hoganson, C.; Mills, D.; Babcock, G.T.; Ferguson-Miller, S. Aspartate-407 in Rhodobacter sphaeroides cytochrome c oxidase is not required for proton pumping or manganese binding (1997), Biochemistry, 36, 2539-2543.
[Alleyne 1999] Alleyne, T.; Joseph, J.; Lalla, A.; Sampson, V.; Adogwa, A. Cytochrome-c oxidase isolated from the brain of swayback-diseased sheep displays unusual structure and uncharacteristic kinetics (1999), Mol. Chem. Neuropathol., 34, 233-247.
[Sharpe 1998] Sharpe, M.A.; Cooper, C.E. Interaction of peroxynitrite with mitochondrial cytochrome oxidase. Catalytic production of nitric oxide and irreversible inhibition of enzyme activity (1998), J. Biol. Chem., 273, 30961-30972.
[Tsukita 1999] Tsukita, S.; Koyanagi, S.; Nagata, K.; Koizuka, H.; Akashi, H.; Shimoyama, T.; Tamura, T.; Sone, N. Characterization of a cb-type cytochrome c oxidase from Helicobacter pylori (1999), J. Biochem., 125, 194-201.
[Zhen 1999] Zhen, Y.; Hoganson, C.W.; Babcock, G.T.; Ferguson-Miller, S. Definition of the interaction domain for cytochrome c on cytochrome c oxidase. I. Biochemical, spectral, and kinetic characterization of surface mutants in subunit ii of Rhodobacter sphaeroides cytochrome aa(3) (1999), J. Biol. Chem., 274, 38032-38041.
[Jasaitis 2001] Jasaitis, A.; Backgren, C.; Morgan, J.E.; Puustinen, A.; Verkhovsky, M.I.; Wikstroem, M. Electron and Proton Transfer in the Arginine-54-Methionine Mutant of Cytochrome c Oxidase from Paracoccus denitrificans (2001), Biochemistry, 40, 5269-5274.
[Urbani 2001] Urbani, A.; Gemeinhardt, S.; Warne, A.; Saraste, M. Properties of the detergent solubilised cytochrome c oxidase (cytochrome cbb(3)) purified from Pseudomonas stutzeri (2001), FEBS Lett., 508, 29-35.
[Tomson 2003] Tomson, F.L.; Morgan, J.E.; Gu, G.; Barquera, B.; Vygodina, T.V.; Gennis, R.B. Substitutions for glutamate 101 in subunit II of cytochrome c oxidase from Rhodobacter sphaeroides result in blocking the proton-conducting K-channel (2003), Biochemistry, 42, 1711-1717.
[Kornblatt 2003] Kornblatt, J.A.; Hill, B.C.; Marden, M.C. The influence of temperature and osmolyte on the catalytic cycle of cytochrome c oxidase (2003), Eur. J. Biochem., 270, 253-260.
[Vijayasarathy 2003] Vijayasarathy, C.; Damle, S.; Prabu, S.K.; Otto, C.M.; Avadhani, N.G. Adaptive changes in the expression of nuclear and mitochondrial encoded subunits of cytochrome c oxidase and the catalytic activity during hypoxia (2003), Eur. J. Biochem., 270, 871-879.
[Strom 2004] Strom, E.V.; Dinarieva, T.Y.; Netrusov, A.I. The cytochrome cbo from the obligate methylotroph Methylobacillus flagellatus KT is a cytochrome c oxidase (2004), Microbiology, 73, 124-128.
[Song 2003] Song, A.X.; Li, L.Z.; Yu, T.; Chen, S.M.; Huang, Z.X. Role of tryptophan 121 in the soluble CuA domain of cytochrome c oxidase: structure and electron transfer studies (2003), Protein Eng., 16, 435-441.
[Fujiwara 1992] Fujiwara, T.; Fukumori, Y. A novel terminal oxidase, cytochrome baa3 purified from aerobically grown Pseudomonas aeruginosa: it shows a clear difference between resting state and pulsed state (1992), J. Biochem., 112, 290 - 298.
[Yamanaka 1964] Yamanaka, T.; Okunuki, K. Comparative biochemistry of cytochrome c (1964), J. Biol. Chem., 239, 1813-1817.
[Rodriguez-Roldan 2006] Rodriguez-Roldan, V.; Garcia-Heredia, J.M.; Navarro, J.A.; Hervas, M.; De la Cerda, B.; Molina-Heredia, F.P.; De la Rosa, M.A. A comparative kinetic analysis of the reactivity of plant, horse, and human respiratory cytochrome c towards cytochrome c oxidase (2006), Biochem. Biophys. Res. Commun., 346, 1108-1113.
[Streck 2007] Streck, E.L.; Rezin, G.T.; Barbosa, L.M.; Assis, L.C.; Grandi, E.; Quevedo, J. Effect of antipsychotics on succinate dehydrogenase and cytochrome oxidase activities in rat brain (2007), Naunyn Schmiedebergs Arch. Pharmacol., 376, 127-133.
[Luque-Ortega 2007] Luque-Ortega, J.R.; Rivas, L. Miltefosine (hexadecylphosphocholine) inhibits cytochrome c oxidase in Leishmania donovani promastigotes (2007), Antimicrob. Agents Chemother., 51, 1327-1332.
[Vygodina 2007] Vygodina, T.V.; Konstantinov, A.A. Peroxidase activity of mitochondrial cytochrome c oxidase (2007), Biochemistry (Moscow), 72, 1056-1064.
[Napoli 2007] Napoli, E.; Morin, D.; Bernhardt, R.; Buckpitt, A.; Cortopassi, G. Hemin rescues adrenodoxin, heme a and cytochrome oxidase activity in frataxin-deficient oligodendroglioma cells (2007), Biochim. Biophys. Acta, 1772, 773-780.
[Sugio 2008] Sugio, T.; Fujii, M.; Ninomiya, Y.; Kanao, T.; Negishi, A.; Takeuchi, F. Reduction of Hg2+ with reduced mammalian cytochrome c by cytochrome c oxidase purified from a mercury-resistant acidithiobacillus ferrooxidans strain, MON-1 (2008), Biosci. Biotechnol. Biochem., 72, 1756-1763.
[Parihar 2008] Parihar, A.; Vaccaro, P.; Ghafourifar, P. Nitric oxide irreversibly inhibits cytochrome oxidase at low oxygen concentrations: evidence for inverse oxygen concentration-dependent peroxynitrite formation (2008), IUBMB Life, 60, 64-67.
[Li 2007] Li, Y.; DAurelio, M.; Deng, J.H.; Park, J.S.; Manfredi, G.; Hu, P.; Lu, J.; Bai, Y. An assembled complex IV maintains the stability and activity of complex I in mammalian mitochondria (2007), J. Biol. Chem., 282, 17557-17562.
[Borutaite 2007] Borutaite, V.; Brown, G.C. Mitochondrial regulation of caspase activation by cytochrome oxidase and tetramethylphenylenediamine via cytosolic cytochrome c redox state (2007), J. Biol. Chem., 282, 31124-31130.
[Wiertz 2007] Wiertz, F.G.; Richter, O.M.; Ludwig, B.; de Vries, S. Kinetic resolution of a tryptophan-radical intermediate in the reaction cycle of Paracoccus denitrificans cytochrome c oxidase (2007), J. Biol. Chem., 282, 31580-31591.
[Samavati 2008] Samavati, L.; Lee, I.; Mathes, I.; Lottspeich, F.; Huettemann, M. Tumor necrosis factor alpha inhibits oxidative phosphorylation through tyrosine phosphorylation at subunit I of cytochrome c oxidase (2008), J. Biol. Chem., 283, 21134-21144.
[Norman 2007] Norman, J.P.; Perry, S.W.; Kasischke, K.A.; Volsky, D.J.; Gelbard, H.A. HIV-1 trans activator of transcription protein elicits mitochondrial hyperpolarization and respiratory deficit, with dysregulation of complex IV and nicotinamide adenine dinucleotide homeostasis in cortical neurons (2007), J. Immunol., 178, 869-876.
[Jekabsone 2007] Jekabsone, A.; Neher, J.J.; Borutaite, V.; Brown, G.C. Nitric oxide from neuronal nitric oxide synthase sensitises neurons to hypoxia-induced death via competitive inhibition of cytochrome oxidase (2007), J. Neurochem., 103, 346-356.
[Helling 2008] Helling, S.; Vogt, S.; Rhiel, A.; Ramzan, R.; Wen, L.; Marcus, K.; Kadenbach, B. Phosphorylation and kinetics of mammalian cytochrome c oxidase (2008), Mol. Cell. Proteomics, 7, 1714-1724.
[Jung 2007] Jung, M.E.; Agarwal, R.; Simpkins, J.W. Ethanol withdrawal posttranslationally decreases the activity of cytochrome c oxidase in an estrogen reversible manner (2007), Neurosci. Lett., 416, 160-164.
[Hayzoun 2007] Hayzoun, K.; Lalonde, R.; Mariani, J.; Strazielle, C. Regional variations of cytochrome oxidase activity in the central auditory system of Relnrl-Orl (reeler) mutant mice (2007), Neurosci. Res., 58, 378-385.
[Racay 2008] Racay, P.; Tatarkova, Z.; Drgova, A.; Kaplan, P.; Dobrota, D. Ischemia-reperfusion induces inhibition of mitochondrial protein synthesis and cytochrome C oxidase activity in rat hippocampus (2008), Physiol. Res., 58, 127-138.
[Cvetkov 2007] Cvetkov, T.L.; Prochaska, L.J. Biophysical and biochemical characterization of reconstituted and purified Rhodobacter sphaeroides cytochrome c oxidase in phospholipid vesicles sheds insight into its functional oligomeric structure (2007), Protein Expr. Purif., 56, 189-196.
[Ammari 2008] Ammari, M.; Lecomte, A.; Sakly, M.; Abdelmelek, H.; de-Seze, R. Exposure to GSM 900 MHz electromagnetic fields affects cerebral cytochrome c oxidase activity (2008), Toxicology, 250, 70-74.
[Kabashima 2010] Kabashima, Y.; Ueda, N.; Sone, N.; Sakamoto, J. Mutation analysis of the interaction of B-type cytochrome c oxidase with its natural substrate cytochrome c-551 (2010), J. Biosci. Bioeng., 109, 325-330.
[Ji 2010] Ji, H.; Das, T.K.; Puustinen, A.; Wikstroem, M.; Yeh, S.R.; Rousseau, D.L. Modulation of the active site conformation by site-directed mutagenesis in cytochrome c oxidase from Paracoccus denitrificans (2010), J. Inorg. Biochem., 104, 318-323.
[Xie 2014] Xie, H.; Buschmann, S.; Langer, J.D.; Ludwig, B.; Michel, H. Biochemical and biophysical characterization of the two isoforms of cbb3-type cytochrome c oxidase from Pseudomonas stutzeri (2014), J. Bacteriol., 196, 472-482 .
[Blundell 2013] Blundell, K.L.; Wilson, M.T.; Svistunenko, D.A.; Vijgenboom, E.; Worrall, J.A. Morphological development and cytochrome c oxidase activity in Streptomyces lividans are dependent on the action of a copper bound Sco protein (2013), Open Biology, 3, 120163 .
[Koutsoupakis 2019] Koutsoupakis, C.; Soulimane, T.; Varotsis, C. Discrete ligand binding and electron transfer properties of ba3-cytochrome c oxidase from Thermus thermophilus evolutionary adaption to low oxygen and high temperature environments (2019), Acc. Chem. Res., 52, 1380-1390 .